COL13A1
Organism: Homo sapiens
Protein name: Collagen alpha-1(XIII) chain

Receptors in cell-cell communication lists:
1. ITGA1+ITGB1: listed by CellPhoneDB (via LIANA), ICELLNET (via LIANA), LIANA consensus
2. ITGA10+ITGB1: listed by CellPhoneDB (via LIANA), ICELLNET (via LIANA), LIANA consensus
3. ITGA11+ITGB1: listed by CellPhoneDB (via LIANA), ICELLNET (via LIANA), LIANA consensus
4. ITGA2+ITGB1: listed by CellPhoneDB (via LIANA), ICELLNET (via LIANA), LIANA consensus
5. ITGA11 (Integrin alpha-11): listed by ConnectomeDB2025, NicheNet v2; PMID 33306155
6. ITGB1 (Integrin beta-1): listed by ConnectomeDB2025, NicheNet v2; PMID 33306155
7. ITGB1+ITGA1: listed by CellPhoneDB v5, ICELLNET v2; Adhesion by Collagen/Integrin; adhesion-adhesion; ECM interaction: COL; PMID 15147720, 26857815, 16988024, 21421911
8. ITGB1+ITGA10: listed by CellPhoneDB v5, ICELLNET v2; Adhesion by Collagen/Integrin; adhesion-adhesion; ECM interaction: COL; PMID 15147720, 26857815, 16988024, 21421911
9. ITGB1+ITGA11: listed by CellPhoneDB v5, ICELLNET v2; Adhesion by Collagen/Integrin; adhesion-adhesion; ECM interaction: COL; PMID 15147720, 26857815, 16988024, 21421911
10. ITGB1+ITGA2: listed by CellPhoneDB v5, ICELLNET v2; Adhesion by Collagen/Integrin; adhesion-adhesion; ECM interaction: COL; PMID 15147720, 26857815, 16988024, 21421911
11. ITGA1 (Integrin alpha-1): listed by NicheNet v2
12. ITGA10 (Integrin alpha-10): listed by NicheNet v2
13. ITGA2 (Integrin alpha-2): listed by NicheNet v2